MNXR199958: reaction in the MetaNetX namespace

Reaction: 2-hydroxy-6-oxo-6-(2,4-dihydroxyphenyl)-hexa-2,4-dienoate + H(+) = 2,2',3,4'-tetrahydroxybiphenyl + O2
Mass and charge balanced.
Compounds:
- 2-hydroxy-6-oxo-6-(2,4-dihydroxyphenyl)-hexa-2,4-dienoate (MNXM1559849; metacycM:CPD-25909), C12H9O6, charge -1, SMILES O=C(/C=C/C=C(\O)C(=O)[O-])C1=C(O)C=C(O)C=C1
- H(+) (MNXM1; mnx:PROTON), H, charge 1, SMILES [H+]
- 2,2',3,4'-tetrahydroxybiphenyl (MNXM505928; metacycM:CPD-25908), C12H10O4, charge 0, SMILES OC1=CC(O)=C(C2=CC=CC(O)=C2O)C=C1
- O2 (MNXM735438; chebi:15379), O2, charge 0, SMILES O=O
EC numbers: 1.13.11

The same reaction in each source database:
- MetaCyc RXN-23305: 2,2',3,4'-tetrahydroxybiphenyl + dioxygen => 2-hydroxy-6-oxo-6-(2,4-dihydroxyphenyl)-hexa-2,4-dienoate + H+
